# rifampicin phosphotransferase
KEGG ortholog K22579
Symbol: rph
EC: 2.7.9.6

## Reactions catalysed
* ATP + Rifampicin + H2O <=> AMP + 21-Phosphorifampicin + Orthophosphate (R11964)

## Functional classification
* KEGG Orthology (KO) > Not Included in Pathway or Brite > Unclassified: metabolism > Enzymes with EC numbers
* Enzymes > 2. Transferases > 2.7  Transferring phosphorus-containing groups > 2.7.9  Phosphotransferases with paired acceptors > 2.7.9.6  rifampicin phosphotransferase

## Genes in model organisms
* Bacillus subtilis subsp. subtilis 168: pps

## Cross-references
* COG: COG0574

## References
* Spanogiannopoulos P et al. A rifamycin inactivating phosphotransferase family shared by environmental and pathogenic bacteria. Proc Natl Acad Sci U S A 111:7102-7 (2014) doi:10.1073/pnas.1402358111
